Equation: (3S)-citramalyl-CoA = 3-methylfumaryl-CoA + H2O
Participants:
- (3S)-citramalyl-CoA [(3S)-citramalyl-CoA(5−)]: CHEBI:58668; formula C26H37N7O20P3S, charge -5; SMILES CC(C)(COP(=O)([O-])OP(=O)([O-])OC[C@H]1O[C@@H](n2cnc3c(N)ncnc32)[C@H](O)[C@@H]1OP(=O)([O-])[O-])[C@@H](O)C(=O)NCCC(=O)NCCSC(=O)C[C@](C)(O)C(=O)[O-]
- 3-methylfumaryl-CoA [3-methylfumaryl-CoA(5−)]: CHEBI:75636; formula C26H35N7O19P3S, charge -5; SMILES C/C(=C\C(=O)SCCNC(=O)CCNC(=O)[C@H](O)C(C)(C)COP(=O)([O-])OP(=O)([O-])OC[C@H]1O[C@@H](n2cnc3c(N)ncnc32)[C@H](O)[C@@H]1OP(=O)([O-])[O-])C(=O)[O-]
- H2O [water]: CHEBI:15377; formula H2O, charge 0; SMILES O
Reaction SMILES (left to right): CC(C)(COP(=O)([O-])OP(=O)([O-])OC[C@H]1O[C@@H](N2C=NC3=C2N=CN=C3N)[C@H](O)[C@@H]1OP(=O)([O-])[O-])[C@@H](O)C(=O)NCCC(=O)NCCSC(=O)C[C@](C)(O)C(=O)[O-]>>C/C(=C\C(=O)SCCNC(=O)CCNC(=O)[C@H](O)C(C)(C)COP(=O)([O-])OP(=O)([O-])OC[C@H]1O[C@@H](N2C=NC3=C2N=CN=C3N)[C@H](O)[C@@H]1OP(=O)([O-])[O-])C(=O)[O-].[H]O[H]
Status: approved, chemically balanced.

Enzymes curated in Swiss-Prot (1 proteins, 1 organisms):
- Chloroflexus aurantiacus (strain ATCC 29366 / DSM 635 / J-10-fl): meh (A9WC41; experimental; PMID:19955419)

Literature: PMID:19955419

Enzyme classification: EC 4.2.1.153, 3-methylfumaryl-CoA hydratase
Cross-references: MetaCyc RXN-8965; KEGG R09282
Rhea entry RHEA:38271.
